threonine aldolase
KEGG ortholog K01620
Symbol: ltaE, THA
EC: 4.1.2.48

Reactions catalysed
  L-Threonine <=> Glycine + Acetaldehyde (R00751)
  L-Allothreonine <=> Glycine + Acetaldehyde (R06171)

Pathways
  Glycine, serine and threonine metabolism (map00260)
  Metabolic pathways (map01100)
  Biosynthesis of secondary metabolites (map01110)
  Microbial metabolism in diverse environments (map01120)
  Biosynthesis of amino acids (map01230)

Functional classification
  Enzymes > 4. Lyases > 4.1  Carbon-carbon lyases > 4.1.2  Aldehyde-lyases > 4.1.2.48  low-specificity L-threonine aldolase

Genes in model organisms
  Mus musculus (house mouse): Tha1
  Drosophila melanogaster (fruit fly): CG10184
  Caenorhabditis elegans (nematode): R102.4
  Saccharomyces cerevisiae (budding yeast): GLY1
  Arabidopsis thaliana (thale cress): THA1, THA2
  Escherichia coli K-12 MG1655: ltaE
  Rattus norvegicus (rat): Tha1
  Danio rerio (zebrafish): tha1
  Schizosaccharomyces pombe (fission yeast): gly1
  Oryza sativa japonica (Japanese rice): 4336402
  Pseudomonas aeruginosa PAO1: PA0902, ltaA

Cross-references
  COG: COG2008
  GO: 0004793 0008732

References
  Liu JQ et al. Gene cloning, biochemical characterization and physiological role of a thermostable low-specificity L-threonine aldolase from Escherichia coli. Eur J Biochem 255:220-6 (1998) PMID:9692922
  Joshi V et al. Two Arabidopsis threonine aldolases are nonredundant and compete with threonine deaminase for a common substrate pool. Plant Cell 18:3564-75 (2006) doi:10.1105/tpc.106.044958
